Expanded DAG metabolism in Homo sapiens
Subsystem of iAT_PLT_636, a genome-scale metabolic model of Homo sapiens. It holds 70 reactions and 21 genes.

reaction | equation | compartment | EC | gene rule | PMID
GPAM_hs_18_2: GPAM hs 18 2 | Glycerol 3-phosphate + Linoleic coenzyme A => Alpha hs 18 2 + CoA | cytosol | - | GPAM | -
AGPAT1_18_2_20_4: AGPAT1 18 2 20 4 | Alpha hs 18 2 + C20:4-CoA => CoA + Pa hs 18 2 20 4 | cytosol | - | GPAT4 or AGPAT3 or AGPAT1 or AGPAT2 or AGPAT5 or AGPAT4 | -
PPAP_18_2_20_4: PPAP 18 2 20 4 | H2O + Pa hs 18 2 20 4 => Dag hs 18 2 20 4 + Phosphate | cytosol | - | PLPP1 or PLPP2 or PLPP3 | -
LPS2_18_2_20_4: LPS2 18 2 20 4 | Dag hs 18 2 20 4 + H2O => Arachidonic acid + H+ + Mag hs 18 2 | cytosol | - | LPL | -
LPS3_hs_18_2: LPS3 hs 18 2 | H2O + Mag hs 18 2 => Glycerol + H+ + Linoleic acid (all cis C18:2) n-6 | cytosol | - | MGLL | -
DAGK_hs_18_2_20_4: DAGK hs 18 2 20 4 | ADP + H+ + Pa hs 18 2 20 4 <=> ATP + Dag hs 18 2 20 4 | cytosol | - | DGKA or DGKB or DGKG or DGKQ or DGKI or DGKZ or DGKE or DGKD or DGKH | -
AGPAT1_18_2_18_2: AGPAT1 18 2 18 2 | Alpha hs 18 2 + Linoleic coenzyme A => CoA + Pa hs 18 2 18 2 | cytosol | - | GPAT4 or AGPAT3 or AGPAT1 or AGPAT2 or AGPAT5 or AGPAT4 | -
DAGK_hs_18_2_18_2: DAGK hs 18 2 18 2 | ADP + H+ + Pa hs 18 2 18 2 <=> ATP + Dag hs 18 2 18 2 | cytosol | - | DGKA or DGKB or DGKG or DGKQ or DGKI or DGKZ or DGKE or DGKD or DGKH | -
LPS2_18_2_18_2: LPS2 18 2 18 2 | Dag hs 18 2 18 2 + H2O => H+ + Linoleic acid (all cis C18:2) n-6 + Mag hs 18 2 | cytosol | - | LPL | -
PPAP_18_2_18_2: PPAP 18 2 18 2 | H2O + Pa hs 18 2 18 2 => Dag hs 18 2 18 2 + Phosphate | cytosol | - | PLPP1 or PLPP2 or PLPP3 | -
GPAM_hs_18_1: GPAM hs 18 1 | Glycerol 3-phosphate + Octadecenoyl-CoA (n-C18:1CoA) => Alpha hs 18 1 + CoA | cytosol | - | GPAM | -
AGPAT1_18_1_20_4: AGPAT1 18 1 20 4 | Alpha hs 18 1 + C20:4-CoA => CoA + Pa hs 18 1 20 4 | cytosol | - | GPAT4 or AGPAT3 or AGPAT1 or AGPAT2 or AGPAT5 or AGPAT4 | -
PPAP_18_1_20_4: PPAP 18 1 20 4 | H2O + Pa hs 18 1 20 4 => Dag hs 18 1 20 4 + Phosphate | cytosol | - | PLPP1 or PLPP2 or PLPP3 | -
LPS2_18_1_20_4: LPS2 18 1 20 4 | Dag hs 18 1 20 4 + H2O => Arachidonic acid + H+ + Monoacylglycerol 2(homo sapiens C18:1) cytosol | cytosol | - | LPL | -
LPS3_hs_18_1: LPS3 hs 18 1 | H2O + Monoacylglycerol 2(homo sapiens C18:1) cytosol => Glycerol + H+ + Octadecenoate (n-C18:1) | cytosol | - | MGLL | -
DAGK_hs_18_1_20_4: DAGK hs 18 1 20 4 | ADP + H+ + Pa hs 18 1 20 4 <=> ATP + Dag hs 18 1 20 4 | cytosol | - | DGKA or DGKB or DGKG or DGKQ or DGKI or DGKZ or DGKE or DGKD or DGKH | -
AGPAT1_18_1_18_2: AGPAT1 18 1 18 2 | Alpha hs 18 1 + Linoleic coenzyme A => CoA + Phosphatidic acid (homo sapiens, C18:1, C18:2) | cytosol | - | GPAT4 or AGPAT3 or AGPAT1 or AGPAT2 or AGPAT5 or AGPAT4 | -
DAGK_hs_18_1_18_2: Diacylglycerol phosphate kinase (homo sapiens, C18:1,C18:2) | ADP + H+ + Phosphatidic acid (homo sapiens, C18:1, C18:2) <=> ATP + Diacylglycerol (homo sapiens, C18:1, C18:2) | cytosol | - | DGKA or DGKB or DGKG or DGKQ or DGKI or DGKZ or DGKE or DGKD or DGKH | -
LPS2_18_1_18_2: LPS2 18 1 18 2 | Diacylglycerol (homo sapiens, C18:1, C18:2) + H2O => H+ + Linoleic acid (all cis C18:2) n-6 + Monoacylglycerol 2(homo sapiens C18:1) cytosol | cytosol | - | LPL | -
PPAP_18_1_18_2: Phosphatidic acid phosphatase (C18:1,C18:2) | H2O + Phosphatidic acid (homo sapiens, C18:1, C18:2) => Diacylglycerol (homo sapiens, C18:1, C18:2) + Phosphate | cytosol | - | PLPP1 or PLPP2 or PLPP3 | -
AGPAT1_18_1_18_1: AGPAT1 18 1 18 1 | Alpha hs 18 1 + Octadecenoyl-CoA (n-C18:1CoA) => CoA + Phosphatidic acid (homo sapiens, C18:1, C18:1) | cytosol | - | GPAT4 or AGPAT3 or AGPAT1 or AGPAT2 or AGPAT5 or AGPAT4 | -
DAGK_hs_18_1_18_1: Diacylglycerol phosphate kinase (homo sapiens, C18:1,C18:1) | ADP + H+ + Phosphatidic acid (homo sapiens, C18:1, C18:1) <=> ATP + Diacylglycerol (homo sapiens, C18:1, C18:1) | cytosol | - | DGKA or DGKB or DGKG or DGKQ or DGKI or DGKZ or DGKE or DGKD or DGKH | -
LPS2_18_1_18_1: LPS2 18 1 18 1 | Diacylglycerol (homo sapiens, C18:1, C18:1) + H2O => H+ + Monoacylglycerol 2(homo sapiens C18:1) cytosol + Octadecenoate (n-C18:1) | cytosol | - | LPL | -
PPAP_18_1_18_1: Phosphatidic acid phosphatase (C18:1,C18:1) | H2O + Phosphatidic acid (homo sapiens, C18:1, C18:1) => Diacylglycerol (homo sapiens, C18:1, C18:1) + Phosphate | cytosol | - | PLPP1 or PLPP2 or PLPP3 | -
GPAM_hs_18_0: GPAM hs 18 0 | Glycerol 3-phosphate + Stearoyl-CoA (n-C18:0CoA) => Alpha hs 18 0 + CoA | cytosol | - | GPAM | -
AGPAT1_18_0_20_4: AGPAT1 18 0 20 4 | Alpha hs 18 0 + C20:4-CoA => CoA + Phosphatidic acid (homo sapiens, C18:0, C20:4) cytosol | cytosol | - | GPAT4 or AGPAT3 or AGPAT1 or AGPAT2 or AGPAT5 or AGPAT4 | -
DAGK_hs_18_0_20_4: DAGK hs 18 0 20 4 | ADP + H+ + Phosphatidic acid (homo sapiens, C18:0, C20:4) cytosol <=> ATP + Diacylglycerol (homo sapiens, C18:0, C20:4) cytosol | cytosol | - | DGKA or DGKB or DGKG or DGKQ or DGKI or DGKZ or DGKE or DGKD or DGKH | -
LPS2_18_0_20_4: LPS2 18 0 20 4 | Diacylglycerol (homo sapiens, C18:0, C20:4) cytosol + H2O => Arachidonic acid + H+ + Monoacylglycerol 2 (homo sapiens C18:0) cytosol | cytosol | - | LPL | -
LPS3_hs_18_0: LPS3 hs 18 0 | H2O + Monoacylglycerol 2 (homo sapiens C18:0) cytosol => Glycerol + H+ + Octadecanoate (n-C18:0) | cytosol | - | MGLL | -
PPAP_18_0_20_4: PPAP 18 0 20 4 | H2O + Phosphatidic acid (homo sapiens, C18:0, C20:4) cytosol => Diacylglycerol (homo sapiens, C18:0, C20:4) cytosol + Phosphate | cytosol | - | PLPP1 or PLPP2 or PLPP3 | -
AGPAT1_18_0_18_1: AGPAT1 18 0 18 1 | Alpha hs 18 0 + Octadecenoyl-CoA (n-C18:1CoA) => CoA + Pa hs 18 0 18 1 | cytosol | - | GPAT4 or AGPAT3 or AGPAT1 or AGPAT2 or AGPAT5 or AGPAT4 | -
DAGK_hs_18_0_18_1: DAGK hs 18 0 18 1 | ADP + H+ + Pa hs 18 0 18 1 <=> ATP + Dag hs 18 0 18 1 | cytosol | - | DGKA or DGKB or DGKG or DGKQ or DGKI or DGKZ or DGKE or DGKD or DGKH | -
LPS2_18_0_18_1: LPS2 18 0 18 1 | Dag hs 18 0 18 1 + H2O => H+ + Monoacylglycerol 2 (homo sapiens C18:0) cytosol + Octadecenoate (n-C18:1) | cytosol | - | LPL | -
PPAP_18_0_18_1: PPAP 18 0 18 1 | H2O + Pa hs 18 0 18 1 => Dag hs 18 0 18 1 + Phosphate | cytosol | - | PLPP1 or PLPP2 or PLPP3 | -
AGPAT1_18_0_18_0: AGPAT1 18 0 18 0 | Alpha hs 18 0 + Stearoyl-CoA (n-C18:0CoA) => CoA + Pa hs 18 0 18 0 | cytosol | - | GPAT4 or AGPAT3 or AGPAT1 or AGPAT2 or AGPAT5 or AGPAT4 | -
DAGK_hs_18_0_18_0: DAGK hs 18 0 18 0 | ADP + H+ + Pa hs 18 0 18 0 <=> ATP + Dag hs 18 0 18 0 | cytosol | - | DGKA or DGKB or DGKG or DGKQ or DGKI or DGKZ or DGKE or DGKD or DGKH | -
LPS2_18_0_18_0: LPS2 18 0 18 0 | Dag hs 18 0 18 0 + H2O => H+ + Monoacylglycerol 2 (homo sapiens C18:0) cytosol + Octadecanoate (n-C18:0) | cytosol | - | LPL | -
PPAP_18_0_18_0: PPAP 18 0 18 0 | H2O + Pa hs 18 0 18 0 => Dag hs 18 0 18 0 + Phosphate | cytosol | - | PLPP1 or PLPP2 or PLPP3 | -
AGPAT1_18_0_18_2: AGPAT1 18 0 18 2 | Alpha hs 18 0 + Linoleic coenzyme A => CoA + Pa hs 18 0 18 2 | cytosol | - | GPAT4 or AGPAT3 or AGPAT1 or AGPAT2 or AGPAT5 or AGPAT4 | -
DAGK_hs_18_0_18_2: DAGK hs 18 0 18 2 | ADP + H+ + Pa hs 18 0 18 2 <=> ATP + Dag hs 18 0 18 2 | cytosol | - | DGKA or DGKB or DGKG or DGKQ or DGKI or DGKZ or DGKE or DGKD or DGKH | -
LPS2_18_0_18_2: LPS2 18 0 18 2 | Dag hs 18 0 18 2 + H2O => H+ + Linoleic acid (all cis C18:2) n-6 + Monoacylglycerol 2 (homo sapiens C18:0) cytosol | cytosol | - | LPL | -
PPAP_18_0_18_2: PPAP 18 0 18 2 | H2O + Pa hs 18 0 18 2 => Dag hs 18 0 18 2 + Phosphate | cytosol | - | PLPP1 or PLPP2 or PLPP3 | -
GPAM_hs_16_0: GPAM hs 16 0 | Glycerol 3-phosphate + Palmitoyl-CoA (n-C16:0CoA) => Alpha hs 16 0 + CoA | cytosol | - | GPAM | -
AGPAT1_16_0_20_4: AGPAT1 16 0 20 4 | Alpha hs 16 0 + C20:4-CoA => CoA + Pa hs 16 0 20 4 | cytosol | - | GPAT4 or AGPAT3 or AGPAT1 or AGPAT2 or AGPAT5 or AGPAT4 | -
DAGK_hs_16_0_20_4: DAGK hs 16 0 20 4 | ADP + H+ + Pa hs 16 0 20 4 <=> ATP + Dag hs 16 0 20 4 | cytosol | - | DGKA or DGKB or DGKG or DGKQ or DGKI or DGKZ or DGKE or DGKD or DGKH | -
LPS2_16_0_20_4: LPS2 16 0 20 4 | Dag hs 16 0 20 4 + H2O => Arachidonic acid + H+ + Mag hs 16 0 | cytosol | - | LPL | -
LPS3_hs_16_0: LPS3 hs 16 0 | H2O + Mag hs 16 0 => Glycerol + H+ + Hexadecanoate (n-C16:0) | cytosol | - | MGLL | -
PPAP_16_0_20_4: PPAP 16 0 20 4 | H2O + Pa hs 16 0 20 4 => Dag hs 16 0 20 4 + Phosphate | cytosol | - | PLPP1 or PLPP2 or PLPP3 | -
AGPAT1_16_0_18_2: AGPAT1 16 0 18 2 | Alpha hs 16 0 + Linoleic coenzyme A => CoA + Phosphatidic acid (homo sapiens, C16:0, C18:2) | cytosol | - | GPAT4 or AGPAT3 or AGPAT1 or AGPAT2 or AGPAT5 or AGPAT4 | -
DAGK_hs_16_0_18_2: Diacylglycerol phosphate kinase (homo sapiens, C16:0, C18:2) | ADP + H+ + Phosphatidic acid (homo sapiens, C16:0, C18:2) <=> ATP + Diacylglycerol (homo sapiens, C16:0, C18:2) | cytosol | - | DGKA or DGKB or DGKG or DGKQ or DGKI or DGKZ or DGKE or DGKD or DGKH | -
LPS2_16_0_18_2: LPS2 16 0 18 2 | Diacylglycerol (homo sapiens, C16:0, C18:2) + H2O => H+ + Linoleic acid (all cis C18:2) n-6 + Mag hs 16 0 | cytosol | - | LPL | -
PPAP_16_0_18_2: Phosphatidic acid phosphatase (C16:0, C18:2) | H2O + Phosphatidic acid (homo sapiens, C16:0, C18:2) => Diacylglycerol (homo sapiens, C16:0, C18:2) + Phosphate | cytosol | - | PLPP1 or PLPP2 or PLPP3 | -
AGPAT1_16_0_18_1: AGPAT1 16 0 18 1 | Alpha hs 16 0 + Octadecenoyl-CoA (n-C18:1CoA) => CoA + Phosphatidic acid (homo sapiens, C16:0, C18:1) | cytosol | - | GPAT4 or AGPAT3 or AGPAT1 or AGPAT2 or AGPAT5 or AGPAT4 | -
DAGK_hs_16_0_18_1: Diacylglycerol phosphate kinase (homo sapiens, C16:0, C18:1) | ADP + H+ + Phosphatidic acid (homo sapiens, C16:0, C18:1) <=> ATP + Diacylglycerol (homo sapiens, C16:0, C18:1) cytosol | cytosol | - | DGKA or DGKB or DGKG or DGKQ or DGKI or DGKZ or DGKE or DGKD or DGKH | -
LPS2_16_0_18_1: LPS2 16 0 18 1 | Diacylglycerol (homo sapiens, C16:0, C18:1) cytosol + H2O => H+ + Mag hs 16 0 + Octadecenoate (n-C18:1) | cytosol | - | LPL | -
PPAP_16_0_18_1: Phosphatidic acid phosphatase (C16:0, C18:1) | H2O + Phosphatidic acid (homo sapiens, C16:0, C18:1) => Diacylglycerol (homo sapiens, C16:0, C18:1) cytosol + Phosphate | cytosol | - | PLPP1 or PLPP2 or PLPP3 | -
AGPAT1_16_0_18_0: AGPAT1 16 0 18 0 | Alpha hs 16 0 + Stearoyl-CoA (n-C18:0CoA) => CoA + Pa hs 16 0 18 0 | cytosol | - | GPAT4 or AGPAT3 or AGPAT1 or AGPAT2 or AGPAT5 or AGPAT4 | -
DAGK_hs_16_0_18_0: DAGK hs 16 0 18 0 | ADP + H+ + Pa hs 16 0 18 0 <=> ATP + Diacylglycerol (homo sapiens, C16:0, C18:0) cytosol | cytosol | - | DGKA or DGKB or DGKG or DGKQ or DGKI or DGKZ or DGKE or DGKD or DGKH | -
LPS2_16_0_18_0: LPS2 16 0 18 0 | Diacylglycerol (homo sapiens, C16:0, C18:0) cytosol + H2O => H+ + Mag hs 16 0 + Octadecanoate (n-C18:0) | cytosol | - | LPL | -
PPAP_16_0_18_0: PPAP 16 0 18 0 | H2O + Pa hs 16 0 18 0 => Diacylglycerol (homo sapiens, C16:0, C18:0) cytosol + Phosphate | cytosol | - | PLPP1 or PLPP2 or PLPP3 | -
AGPAT1_16_0_16_0: AGPAT1 16 0 16 0 | Alpha hs 16 0 + Palmitoyl-CoA (n-C16:0CoA) => CoA + Phosphatidic acid (homo sapiens, C16:0, C16:0) | cytosol | - | GPAT4 or AGPAT3 or AGPAT1 or AGPAT2 or AGPAT5 or AGPAT4 | -
DAGK_hs_16_0_16_0: Diacylglycerol phosphate kinase (homo sapiens, C16:0, C16:0) | ADP + H+ + Phosphatidic acid (homo sapiens, C16:0, C16:0) <=> ATP + Diacylglycerol (homo sapiens, C16:0, C16:0) | cytosol | - | DGKA or DGKB or DGKG or DGKQ or DGKI or DGKZ or DGKE or DGKD or DGKH | -
LPS2_16_0_16_0: LPS2 16 0 16 0 | Diacylglycerol (homo sapiens, C16:0, C16:0) + H2O => H+ + Hexadecanoate (n-C16:0) + Mag hs 16 0 | cytosol | - | LPL | -
PPAP_16_0_16_0: Phosphatidic acid phosphatase (C16:0, C16:0) | H2O + Phosphatidic acid (homo sapiens, C16:0, C16:0) => Diacylglycerol (homo sapiens, C16:0, C16:0) + Phosphate | cytosol | - | PLPP1 or PLPP2 or PLPP3 | -
GPAM_hs_20_4: GPAM hs 20 4 | C20:4-CoA + Glycerol 3-phosphate => Alpha hs 20 4 + CoA | cytosol | - | GPAM | -
AGPAT1_20_4_20_4: AGPAT1 20 4 20 4 | Alpha hs 20 4 + C20:4-CoA => CoA + Pa hs 20 4 20 4 | cytosol | - | GPAT4 or AGPAT3 or AGPAT1 or AGPAT2 or AGPAT5 or AGPAT4 | -
DAGK_hs_20_4_20_4: DAGK hs 20 4 20 4 | ADP + H+ + Pa hs 20 4 20 4 <=> ATP + Dag hs 20 4 20 4 | cytosol | - | DGKA or DGKB or DGKG or DGKQ or DGKI or DGKZ or DGKE or DGKD or DGKH | -
LPS2_20_4_20_4: LPS2 20 4 20 4 | Dag hs 20 4 20 4 + H2O => Arachidonic acid + H+ + Monoglycerol 2 (homo sapiens C20:4) cytosol | cytosol | - | LPL | -
LPS3_hs_20_4: LPS3 hs 20 4 | H2O + Monoglycerol 2 (homo sapiens C20:4) cytosol => Arachidonic acid + Glycerol + H+ | cytosol | - | MGLL | -
PPAP_20_4_20_4: PPAP 20 4 20 4 | H2O + Pa hs 20 4 20 4 => Dag hs 20 4 20 4 + Phosphate | cytosol | - | PLPP1 or PLPP2 or PLPP3 | -